RFXANK
Organism: Homo sapiens
Identifier: O14593
Protein name: DNA-binding protein RFXANK

Regulation collected from pathway and interaction resources:
RAF1 (RAF proto-oncogene serine/threonine-protein kinase) acts on RFXANK [BioGRID, HINT, HPRD, NetPath, PhosphoPoint; PMID 10329666, 33961781, 37045861]
CIITA (MHC class II transactivator) activates RFXANK [HPRD, Wang; PMID 11463838]
Signalling regulators without a cited paper, each activates RFXANK: CD40LG [Wang]
FOXP3 (Forkhead box protein P3) regulates transcription of RFXANK [HTRIdb; PMID 20554955]
Binding partners, no direction known: HDAC4 [ELM, HINT, HPRD, LMPID; PMID 15964851, 16236793, 22649097]; HDAC5 [ELM, HPRD, LMPID; PMID 16236793, 22649097, 15964851]; NFKBIL1 [InnateDB, SPIKE; PMID 17353931]; RFX5 [ELM, HINT, HPRD, InnateDB, IntAct, LMPID, Lit-BM-17; PMID 22649097, 25752541, 10825209, 10938133, 19465385, 33961781, 15964851, 20211142]; RFX7 [ELM, HINT, IntAct; PMID 25752541, 31864703, 33961781]; RFXAP [HINT, HPRD, IntAct, Lit-BM-17; PMID 10825209, 10938133, 11463838, 25752541, 33961781]

Intercellular roles and location: intracellular
NetPath pathways: Epidermal growth factor receptor (EGFR)